MNXR96396: Carnitine octadecenoyl transferase

Reaction: (R)-carnitine (MNXM1105737) + (9Z)-octadecenoyl-CoA (MNXM1364155) = CoA (MNXM727276) + Octadecenoyl carnitine (MNXM8956)
Mass and charge balanced.

The same reaction in each source database:
- BiGG C181CPT1 (Carnitine octadecenoyl transferase): Coenzyme A + Octadecenoyl carnitine = L-Carnitine + Octadecenoyl-CoA (n-C18:1CoA)
- BiGG C181CPT2 (Carnitine octadecenoyl transferase): L-Carnitine + Octadecenoyl-CoA (n-C18:1CoA) = Coenzyme A + Octadecenoyl carnitine
- BiGG C181CPT2rbc (Carnitine octadecenoyl transferase): L-Carnitine + Octadecenoyl-CoA (n-C18:1CoA) = Coenzyme A + Octadecenoyl carnitine
- BiGG HMR_2827 (Carnitine O-Acetyltransferase): L-Carnitine + Octadecenoyl-CoA (n-C18:1CoA) = Coenzyme A + Octadecenoyl carnitine
